Gpr20 (MGI:MGI:2441803)
Organism: Mus musculus
Type: Gene Ontology causal activity model

Other statements:
- Gpr20 (part of signaling receptor complex) [PMID 23382219]